Cyanuric acid
KEGG compound C06554

Properties:
  Formula: C3H3N3O3
  Exact mass: 129.0174
  Mol weight: 129.07

Reactions:
  N-Isopropylammelide + H2O <=> Cyanuric acid + Isopropylamine (R05560, EC 3.5.4.42)
  N-Ethylammelide + H2O <=> Cyanuric acid + Ethylamine (R05573, EC 3.5.4.-)
  Ammelide + H2O <=> Cyanuric acid + Ammonia (R06967, EC 3.5.4.42)
  N-Cyclopropylammelide + H2O <=> Cyanuric acid + Cyclopropylamine (R06972, EC 3.5.4.-)
  Cyanuric acid + H2O <=> 1-Carboxybiuret (R12332, EC 3.5.2.15)

Pathways:
  Atrazine degradation (map00791)
  Metabolic pathways (map01100)
  Microbial metabolism in diverse environments (map01120)

Cross-references:
  CAS: 108-80-5
  PubChem: 8783
  PDB-CCD: WDL[PDBj]
  NIKKAJI: J2.429E
